Automatic matches of the figure's words to Homo sapiens gene names (unchecked): GFAP, CD68, TREM2, IL1B

Caption: The possible pathology of neuroinflammation that may lead to AD and/or AD-associated epileptogenesis, which have been mainly related to microgliosis and astrogliosis. Figure was created in BioRender.com.
Paper: Neuroinflammation: A Common Pathway in Alzheimer’s Disease and Epilepsy. Yee Liew, et al. J Alzheimers Dis. 2023;94(Suppl 1):S253-S265. PMC10473147, F2
Pathway figure: Neuroinflammation: A Common Pathway in Alzheimer’s Disease and Epilepsy
